Organism: Escherichia coli K-12 MG1655
EC: 1.3.1.1
General function: Involved in iron-sulfur cluster binding
Specific function: Specific function unknown

## Reactions
Dihydrouracil + NAD => Uracil + NADH (PMID 22102590)
Dihydrothymine + NAD => Thymine + NADH (PMID 22102590)

## Metabolites
Dihydrothymine; Dihydrouracil; Hydrogen ion; NAD; NADH; Thymine; Uracil

## Gene Ontology
Component: cell part; cytoplasm; intracellular part
Function: binding; catalytic activity; dihydroorotate dehydrogenase activity; dihydroorotate oxidase activity; electron carrier activity; iron-sulfur cluster binding; metal cluster binding; oxidoreductase activity; oxidoreductase activity, acting on the CH-CH group of donors; oxidoreductase activity, acting on the CH-CH group of donors, quinone or related compound as acceptor
Process: 'de novo' pyrimidine base biosynthetic process; cellular aromatic compound metabolic process; cellular metabolic process; cellular nitrogen compound metabolic process; metabolic process; nitrogen compound metabolic process; nucleobase metabolic process; nucleobase, nucleoside and nucleotide metabolic process; nucleobase, nucleoside, nucleotide and nucleic acid metabolic process; nucleoside phosphate metabolic process; nucleotide metabolic process; oxidation reduction; pyrimidine base biosynthetic process; pyrimidine base metabolic process; pyrimidine nucleoside monophosphate biosynthetic process; pyrimidine nucleotide biosynthetic process; pyrimidine nucleotide metabolic process; pyrimidine ribonucleoside monophosphate biosynthetic process; UMP biosynthetic process

## References
PMID 9278503, PMID 16738553, PMID 1719366

Protein: Uncharacterized protein yeiA (yeiA, b2147, UniProt P25889)